Compound: Cascaroside C
KEGG compound C16801

Properties
- Formula: C27H32O13
- Exact mass: 564.1843
- Mol weight: 564.53

Classification
- Lipids > PK  Polyketides > PK13 Aromatic polyketides > PK1304 Anthracenes and phenanthrenes
- Phytochemical compounds > Polyketides > Anthraquinones > Anthrone type

Cross-references
- CAS: 53823-09-9
- PubChem: 96023325
- ChEBI: 80738
- KNApSAcK: C00031651
- J-GLOBAL: J2.020.902J
